Organism: Homo sapiens
Source: CORUM
Cell line: reticulocyte lysate
Purification: coimmunoprecipitation; electrophoretic mobility shift assay
Reference: PMID 11522780

Subunits (2):
- ESR2 (estrogen receptor 2): Estrogen receptor beta
- TCF4 (transcription factor 4): Transcription factor 4

Complex: ESR2-TCF4 complex
By using transient transfections of reporter constructs for the osteopontin and thymidine kinase promoters in rat mammary cells, it was shown that TCF4 antagonizes the effects of activated estrogen receptor ESR2.
Functions: nucleus; regulation of DNA-templated transcription; cellular response to hormone stimulus; response to estrogen
Drugs: Using luciferase reporter gene experiments in Rama 37 cells, it was shown that estrogen increases formation and activity of the ESR2-TCF4 complex (PMID: 11522780). However, TCF4 inhibits complex activity.
